EC 2.3.1.247: (5S)-5-amino-3-oxohexanoate:acetyl-CoA ethylamine transferase

Reaction catalysed:
- (5S)-5-amino-3-oxohexanoate + acetyl-CoA = (3S)-3-aminobutanoyl-CoA + acetoacetate
Other names: 3-keto-5-aminohexanoate cleavage enzyme
Comments:
- Requires Zn(2+).
- The enzyme, isolated from the bacteria Fusobacterium nucleatum and Cloacimonas acidaminovorans, belongs to a class of enzymes known as beta-keto acid cleavage enzymes (BKACE).
- It is involved in the anaerobic fermentation of lysine. cf. EC 2.3.1.317, EC 2.3.1.318, and EC 2.3.1.319.
Class: Transferases (EC 2.-.-.-) > Acyltransferases (EC 2.3.-.-) > Transferring groups other than amino-acyl groups (EC 2.3.1.-)
Rhea reactions: (5S)-5-amino-3-oxohexanoate + acetyl-CoA = (3S)-3-aminobutanoyl-CoA + acetoacetate (RHEA:31555)
Cofactors recorded on its proteins: Zn(2+) (3)
Pathways recorded on its proteins:
- Amino-acid degradation; L-lysine degradation via acetate pathway (3)

Swiss-Prot proteins (3 in 3 organisms):
- Acetoanaerobium sticklandii (strain ATCC 12662 / DSM 519 / JCM 1433 / CCUG 9281 / NCIMB 10654 / HF) (Clostridium sticklandii): kce (E3PRK0)
- Cloacimonas acidaminovorans (strain Evry): kce (B0VHH0)
- Fusobacterium nucleatum subsp. nucleatum (strain ATCC 25586 / DSM 15643 / BCRC 10681 / CIP 101130 / JCM 8532 / KCTC 2640 / LMG 13131 / VPI 4355): kce (Q8RHX2)
